A KEGG ortholog group

Reactions catalysed:
- [tRNA(Ile2)]-cytidine34 + L-Lysine + ATP <=> [tRNA(Ile2)]-lysidine34 + AMP + Diphosphate + H2O (R09597)

Functional classification:
- KEGG Orthology (KO) > Brite Hierarchies > Protein families: genetic information processing > Transfer RNA biogenesis
- Enzymes > 6. Ligases > 6.3  Forming carbon-nitrogen bonds > 6.3.4  Other carbon-nitrogen ligases > 6.3.4.19  tRNAIle-lysidine synthase
- Transfer RNA biogenesis > Prokaryotic type > tRNA modification factors > Other tRNA modification factors

Name of this ortholog: tRNA(Ile)-lysidine synthase
KEGG ortholog K04075
Symbol: tilS, mesJ
EC: 6.3.4.19

Genes in model organisms:
- Escherichia coli K-12 MG1655: tilS
- Bacillus subtilis subsp. subtilis 168: tilS
- Schizosaccharomyces pombe (fission yeast): til1
- Mycobacterium tuberculosis H37Rv: mesJ
- Pseudomonas aeruginosa PAO1: PA3638
- Synechocystis sp. PCC 6803: slr1278

Cross-references:
- COG: COG0037
- GO: 0032267

References:
- Soma A et al. An RNA-modifying enzyme that governs both the codon and amino acid specificities of isoleucine tRNA. Mol Cell 12:689-98 (2003) doi:10.1016/S1097-2765(03)00346-0
- Salowe SP et al. The catalytic flexibility of tRNAIle-lysidine synthetase can generate alternative tRNA substrates for isoleucyl-tRNA synthetase. J Biol Chem 284:9656-62 (2009) doi:10.1074/jbc.M809013200
- Nakanishi K et al. Structural basis for translational fidelity ensured by transfer RNA lysidine synthetase. Nature 461:1144-8 (2009) doi:10.1038/nature08474
- Nakanishi K et al. Structural basis for lysidine formation by ATP pyrophosphatase accompanied by a lysine-specific loop and a tRNA-recognition domain. Proc Natl Acad Sci U S A 102:7487-92 (2005) doi:10.1073/pnas.0501003102
